Organism: Homo sapiens
EC: 3.6.1.1
Location: Cytoplasm
General function: Involved in magnesium ion binding
Domains: Pyrophosphatase (PF00719)

Reactions:
Pyrophosphate + Water = Phosphate (experimental data)

Pathways:
Oxidative phosphorylation (map00190)

Associated metabolites:
Magnesium; Pyrophosphate; Phosphate; Water

Gene Ontology:
Biological process: phosphate-containing compound metabolic process; diphosphate metabolic process; tRNA aminoacylation for protein translation
Cellular component: cytosol
Component: intracellular part; cytoplasm; cell part
Function: inorganic diphosphatase activity; cation binding; hydrolase activity, acting on acid anhydrides, in phosphorus-containing anhydrides; magnesium ion binding; hydrolase activity, acting on acid anhydrides; ion binding; metal ion binding; binding; catalytic activity; hydrolase activity; pyrophosphatase activity
Molecular function: inorganic diphosphatase activity; magnesium ion binding
Process: metabolic process; phosphate metabolic process; phosphorus metabolic process; cellular metabolic process

References:
PMID 15489334, PMID 10931946, PMID 19608861, PMID 15164054, PMID 16959974, PMID 10542310

Protein: Inorganic pyrophosphatase (gene PPA1, UniProt Q15181, HMDBP01071, locus 10q11.1-q24); also called PPase, Pyrophosphate phospho-hydrolase